Pathway: L-histidine degradation into L-glutamate
Organism: Lysinibacillus sphaericus (strain C3-41)

Class: Amino-acid degradation

Sub-pathway: L-glutamate from N-formimidoyl-L-glutamate (hydrolase route)
Step 1 of 1: Formimidoylglutamase, gene hutG (Bsph_3234), UniProt B1HQK2, EC 3.5.3.8
  N-formimidoyl-L-glutamate + H2O = formamide + L-glutamate [RHEA:22492]
  Cofactors: Mn(2+)
  Function: Catalyzes the conversion of N-formimidoyl-L-glutamate to L-glutamate and formamide.
  Evidence for the pathway: by sequence model
